Fatty acid degradation in Nitrosomonas europaea
Subsystem of Canto-Encalada2022-FBA of simultaneous degradation of ammonia and pollutants (BioModels BIOMD0000001061), a genome-scale metabolic model of Nitrosomonas europaea. It holds 11 reactions and 7 genes.
The model assigns no subsystems; reactions are grouped by the KEGG pathway of their KEGG reaction, so a group may be only a fragment of its pathway.

1. Fatty acid  CoA ligase  hexadecanoate (FACOAL160), EC 6.2.1.3
   ATP + Coenzyme A + Hexadecanoate (n-C16:0) <-> AMP + Palmitoyl-CoA (n-C16:0CoA) + Diphosphate  (cytosol)
   Genes: ALW85_RS05840 or ALW85_RS12250 or ALW85_RS11680 or ALW85_RS08090

2. Acyl-CoA dehydrogenase (hexadecanoyl-CoA) (ACOAD7f), EC 1.3.3.6, 1.3.8.7, 1.3.8.8, 1.3.8.9, 1.3.99.-, 1.3.99.3
   Flavin adenine dinucleotide oxidized + Palmitoyl-CoA (n-C16:0CoA) <-> Flavin adenine dinucleotide reduced + Trans-Hexadec-2-enoyl-CoA  (cytosol)
   Genes: ALW85_RS08085

3. Acetyl-CoA C-acetyltransferase (ACACT1r), EC 2.3.1.9
   2 Acetyl-CoA <-> Coenzyme A + Acetoacetyl-CoA  (cytosol)
   Genes: ALW85_RS11820 or ALW85_RS07980

4. Acetyl-CoA C-acyltransferase (butanoyl-CoA) (r) (ACACT2r), EC 2.3.1.16, 2.3.1.9
   Acetyl-CoA + Butanoyl-CoA <-> Coenzyme A + 3-Oxohexanoyl-CoA  (cytosol)
   Genes: ALW85_RS11820 or ALW85_RS07980

5. Acetyl-CoA C-acyltransferase (octanoyl-CoA) (r) (ACACT4r), EC 2.3.1.16, 2.3.1.9
   Acetyl-CoA + Octanoyl-CoA (n-C8:0CoA) <-> Coenzyme A + 3-Oxodecanoyl-CoA  (cytosol)
   Genes: ALW85_RS11820 or ALW85_RS07980

6. Acetyl-CoA C-acyltransferase (dodecanoyl-CoA) (r) (ACACT6r), EC 2.3.1.16, 2.3.1.9
   Acetyl-CoA + Dodecanoyl-CoA (n-C12:0CoA) <-> Coenzyme A + 3-Oxotetradecanoyl-CoA  (cytosol)
   Genes: ALW85_RS11820 or ALW85_RS07980

7. Acetyl-CoA C-acyltransferase (tetradecanoyl-CoA) (r) (ACACT7r), EC 2.3.1.155, 2.3.1.16, 2.3.1.9
   Acetyl-CoA + Tetradecanoyl-CoA (n-C14:0CoA) <-> Coenzyme A + 3-Oxohexadecanoyl-CoA  (cytosol)
   Genes: ALW85_RS11820 or ALW85_RS07980

8. Acyl-CoA dehydrogenase (butanoyl-CoA) (ACOAD1f), EC 1.3.3.6, 1.3.8.1, 1.3.8.7, 1.3.99.-, 1.3.99.3
   Flavin adenine dinucleotide oxidized + Butanoyl-CoA -> Flavin adenine dinucleotide reduced + Crotonoyl-CoA  (cytosol)
   Genes: ALW85_RS08085

9. Acyl-CoA dehydrogenase (octanoyl-CoA) (ACOAD3f), EC 1.3.3.6, 1.3.8.7, 1.3.8.8, 1.3.99.-, 1.3.99.3
   Flavin adenine dinucleotide oxidized + Octanoyl-CoA (n-C8:0CoA) <-> Flavin adenine dinucleotide reduced + Trans-Oct-2-enoyl-CoA  (cytosol)
   Genes: ALW85_RS08085

10. Acyl-CoA dehydrogenase (dodecanoyl-CoA) (ACOAD5f), EC 1.3.3.6, 1.3.8.7, 1.3.8.8, 1.3.99.-, 1.3.99.3
   Flavin adenine dinucleotide oxidized + Dodecanoyl-CoA (n-C12:0CoA) <-> Flavin adenine dinucleotide reduced + Trans-Dodec-2-enoyl-CoA  (cytosol)
   Genes: ALW85_RS08085

11. Acyl-CoA dehydrogenase (tetradecanoyl-CoA) (ACOAD6f), EC 1.3.3.6, 1.3.8.7, 1.3.8.8, 1.3.8.9, 1.3.99.-, 1.3.99.3
   Flavin adenine dinucleotide oxidized + Tetradecanoyl-CoA (n-C14:0CoA) <-> Flavin adenine dinucleotide reduced + Trans-Tetradec-2-enoyl-CoA  (cytosol)
   Genes: ALW85_RS08085

Genes: ALW85_RS05840, ALW85_RS12250, ALW85_RS11680, ALW85_RS08090, ALW85_RS11820, ALW85_RS07980, ALW85_RS08085